creatinine(in) + H(+)(out) = creatinine(out) + H(+)(in)
Rhea reaction RHEA:72183

Left side:
- creatinine (inside): CHEBI:16737; formula C4H7N3O, charge 0; SMILES CN1CC(=O)NC1=N
- H(+) [hydron] (outside): CHEBI:15378; formula H, charge 1; SMILES [H+]
Right side:
- creatinine (outside): CHEBI:16737; formula C4H7N3O, charge 0; SMILES CN1CC(=O)NC1=N
- H(+) [hydron] (inside): CHEBI:15378; formula H, charge 1; SMILES [H+]
Reaction SMILES (left to right): CN1CC(=O)NC1=N.[H+]>>CN1CC(=O)NC1=N.[H+]
Status: approved, transport across a membrane, chemically balanced.

Enzymes curated in Swiss-Prot (9 proteins, 6 organisms):
- Homo sapiens (Human): SLC47A2, Multidrug and toxin extrusion protein 2 (Q86VL8; experimental; PMID:17509534); SLC47A1, Multidrug and toxin extrusion protein 1 (Q96FL8; experimental; PMID:17509534)
- Mus musculus (Mouse): Slc47a1, Multidrug and toxin extrusion protein 1 (Q8K0H1; by similarity)
- Oryctolagus cuniculus (Rabbit): SLC47A1, Multidrug and toxin extrusion protein 1 (A7KAU2; by similarity); SLC47A2, Multidrug and toxin extrusion protein 2 (A7KAU3; by similarity)
- Pongo abelii (Sumatran orangutan) (Pongo pygmaeus abelii): SLC47A2, Multidrug and toxin extrusion protein 2 (Q5R7E4; by similarity); SLC47A1, Multidrug and toxin extrusion protein 1 (Q5RFD2; by similarity)
- Rattus norvegicus (Rat): Slc47a1, Multidrug and toxin extrusion protein 1 (Q5I0E9; by similarity)
- Xenopus tropicalis (Western clawed frog) (Silurana tropicalis): slc47a1, Multidrug and toxin extrusion protein 1 (A4IIS8; by similarity)

Literature: PMID:29915248, PMID:17509534
